Gluconeogenesis in Chlamydia muridarum (strain MoPn / Nigg)

Class: Carbohydrate biosynthesis

Member: Phosphoenolpyruvate carboxykinase [GTP], gene pckG (TC_0083), UniProt Q9PLL6, EC 4.1.1.32
  oxaloacetate + GTP = phosphoenolpyruvate + GDP + CO2 [RHEA:10388]
  Cofactors: Mn(2+)
  Location: Cytoplasm
  Evidence for the pathway: by sequence model
Member: Glucose-6-phosphate isomerase, gene pgi (TC_0657), UniProt Q9PK16, EC 5.3.1.9
  alpha-D-glucose 6-phosphate = beta-D-fructose 6-phosphate [RHEA:11816]
  Location: Cytoplasm
  Function: Catalyzes the reversible isomerization of glucose-6-phosphate to fructose-6-phosphate.
  Evidence for the pathway: by sequence model
Member: Triosephosphate isomerase, gene tpiA (TC_0604), UniProt Q9PK66, EC 5.3.1.1
  D-glyceraldehyde 3-phosphate = dihydroxyacetone phosphate [RHEA:18585]
  Location: Cytoplasm
  Function: Involved in the gluconeogenesis. Catalyzes stereospecifically the conversion of dihydroxyacetone phosphate (DHAP) to D-glyceraldehyde-3-phosphate (G3P).
  Evidence for the pathway: by sequence model
